Organism: Homo sapiens
Source: PhosphoSitePlus disease-associated sites

Proteins with increased modification (4):
- PTEN (phosphatase and tensin homolog): S380-p increased; PMID 21819957
- RPS6 (ribosomal protein S6): S235-p increased; S236-p increased; PMID 21819957
- NPM1 (nucleophosmin 1): T199-p increased; PMID 20333249
- AKT1 (AKT serine/threonine kinase 1): T308-p increased; PMID 21819957

Disease: Kaposi's sarcoma
